13-BETA-D-XYLANS (cpd21804) in ModelSEED biochemistry

formula C15H24O13R2, charge 0; SMILES *O[C@@H]1OC[C@@H](O)[C@H](O[C@@H]2OC[C@@H](O)[C@H](O[C@@H]3OC[C@@H](O)[C@H](O*)[C@H]3O)[C@H]2O)[C@H]1O

Synonyms: a (1->3)-beta-D-xylan; xylan type X3

MetaCyc 13-BETA-D-XYLANS

Consumed in:
- 13-BETA-D-XYLANS <=> 1-3-D-xylooligosaccharides (rxn17954, EC 3.2.1.32)
- H2O + 13-BETA-D-XYLANS <=> (1,3)-beta-xylobiose + (1,3)-beta-xylotriose + (1,3)-beta-xylotetraose (rxn45273, EC 3.2.1.32)